PEG10: pathway-derived functional interactions
Reactome functional interaction network. Organism: Homo sapiens.

- PEG10 is acted on by [expression control] GATA2.